Target: OR6K2
Organism: Homo sapiens
Identifier: Q8NGY2
Protein name: Olfactory receptor 6K2

Regulation collected from pathway and interaction resources:
E2F4 (Transcription factor E2F4) regulates transcription of OR6K2 [HTRIdb; PMID 17531812]

Intercellular roles and location: cell surface, plasma membrane, receptor, transmembrane